HTR1A mutation
KEGG variant 3350v1, Homo sapiens
Type: Loss of function
Gene: HTR1A  5-hydroxytryptamine receptor 1A

[Variations]
* mutations; OmimVar: 109760

[Networks]
* Neuroactive ligand signaling (nt06544)

[Diseases]
* Menstrual cycle-dependent periodic fever (H02773)

[References]
* Jiang YC et al. Menstrual cycle-dependent febrile episode mediated by sequence-specific repression of poly(ADP-ribose) polymerase-1 on the transcription of the human  serotonin receptor 1A gene. Hum Mutat 33:209-17 (2012) doi:10.1002/humu.21622
